Pathway figure: Experimental design overview
Paper: Beneficial rhizobacteria and virus infection modulate the soybean metabolome and influence the feeding preferences of the virus vector Epilachna varivestis
. Hannier Pulido, et al. New Phytol. 2026 Mar 24;250(4). PMC13103440, F1

Caption: Experimental design overview. (a) Rhizobacteria inoculation and virus infection protocols were used to generate experimental treatment plants. This design was applied across various experiments detailed in the Materials and Methods section. (b) Integration of transcriptomics and metabolomics data. The Integrated Transcriptome‐Metabolome Signature was created by merging identified features. Pathway analysis and group comparisons were then performed to elucidate the impacted metabolic processes. BPMV, bean pod mottle virus; WGCNA, weighted correlation network analysis
